BRSK2 (Homo sapiens): relations recorded in PhosphoSitePlus

BRSK2 controls phosphorylation of ARHGDIA [PMID 15225553, 18768928, 20028975, 25159151, 29121646, 29873699 and 2 more]; CDK16 [PMID 12154078, 18691976, 19369195, 20097925, 21712546, 22496350 and 11 more]; MAPT [PMID 7706316, 8858002, 8999860, 9108484, 9614189, 9735171 and 82 more]; PRKAA1 [PMID 12391032, 12944390, 14511394, 14532170, 14614828, 14985505 and 110 more]; TSC2 [PMID 15647351, 15963462, 18669648, 19690332, 20227367, 20363874 and 17 more].
BRSK2 has its phosphorylation controlled by PRKACA [PMID 16870137, 23629625]; STK11 [PMID 14976552, 17482548, 17482549, 18339622, 23629625, 34936879].